Biological Role of MYCN in Medulloblastoma: Novel Therapeutic Opportunities and Challenges Ahead
Biological Role of MYCN in Medulloblastoma: Novel Therapeutic Opportunities and Challenges Ahead. Sumana Shrestha, et al. Front Oncol. 2021;11:694320. PMC8236857, F2

Overview of current strategies targeting MYCN at different levels, from signalling receptors to downstream regulation, as well as epigenetics, and synthetic lethality. Specific modalities (highlighted in red) have been developed to target the mechanistic components of each pathway. BRD4, Bromodomain-containing protein 4; GF, Growth Factor; HDAC, Histone deacetylases; MAX, MYC-associated factor X; P-TEFb, Positive transcription elongation factor b; PTCH1, Patched 1; RNA pol II, RNA polymerase II; SF, Survival factor; WNT, Wingless.

Text mining of the figure suggests these Homo sapiens genes: SF, MYCN, MAX, PTCH1, MIA, MYC
